EC 2.1.1.13, methionine synthase (SABIO-RK enzyme)
Other names: 5-methyltetrahydrofolate:L-homocysteine S-methyltransferase; 5-methyltetrahydrofolate---homocysteine S-methyltransferase; 5-methyltetrahydrofolate---homocysteine transmethylase; N-methyltetrahydrofolate:L-homocysteine methyltransferase; N5-methyltetrahydrofolate methyltransferase; N5-methyltetrahydrofolate-homocysteine cobalamin methyltransferase; N5-methyltetrahydrofolic---homocysteine vitamin B12 transmethylase; B12 N5-methyltetrahydrofolate homocysteine methyltransferase; methyltetrahydrofolate---homocysteine vitamin B12 methyltransferase; tetrahydrofolate methyltransferase; tetrahydropteroylglutamate methyltransferase; tetrahydropteroylglutamic methyltransferase; vitamin B12 methyltransferase; cobalamin-dependent methionine synthase; methionine synthase (cobalamin-dependent); MetH
Class: Transferases > Transferring one-carbon groups > Methyltransferases

Reactions measured:
- L-Homocysteine + 5-Methyltetrahydrofolate <-> L-Methionine + 5,6,7,8-Tetrahydrofolate